acid chrome blue K
Homo sapiens, Comparative Toxicogenomics Database, MeSH C508261

Acid chrome blue K binds to protein:
- ALB (PMID 15939675)
